Rtt109p/Vps75p complex
Organism: Saccharomyces cerevisiae S288C
Source: CYC2008 curated catalogue

Subunits:
RTT109
VPS75

Method: Affinity Capture-Western
References: PMID 17369253